MKRN7P (Homo sapiens): relations recorded in Comparative Toxicogenomics Database

MKRN7P is affected by bisphenol A [PMID 31601247]; cyclosporin A [PMID 27989131]; fulvestrant [PMID 31601247]; sunitinib [PMID 31533062].